A glycan

## Properties
- Mass: 2934.7 (Asn)
- Composition: (Gal)2 (GlcNAc)4 (LFuc)1 (Man)3 (Neu5Ac)4 (Asn)1

Name of this glycan: (Gal)2 (GlcNAc)4 (LFuc)1 (Man)3 (Neu5Ac)4 (Asn)1
KEGG glycan G11892

## Cross-references
- CCSD
- GlyTouCan: G60929YB
- JCGGDB: JCGG-STR029460
